1,3-Dichloro-2-propanol degradation pathway (EAWAG Biocatalysis/Biodegradation Database)

1,3-Dichloro-2-propanol Pathway Map
This pathway was started by Arvind Natarajan and Yawen Qian, and was completed by Stephen Stephens, University of Minnesota.
Halohydrins, including 1,3-dichloro-2-propanol (DCP) and 3-chloro-1,2-epoxypropane (epichlorohydrin), are suspected of being carcinogenic, mutagenic and genotoxic. Epichlorohydrin is a synthetic precursor of DCP, which is used as a general solvent, as an intermediate in organic synthesis and in paints, varnishes, lacquers, water colors, binders and photographic lacquers.
Two pathways for the degradation of DCP are found in Corynebacterium sp. strain N-1074 which are catalyzed by two groups of two isoenzymes (Nakamura et al., 1992). One group of two enzymes, originally designated Ia and IIa, catalyzes the non-stereospecific dechlorination and subsequent hydrolyzation of DCP. Both enzymes accept (R)- and (S)-enantiomers as substrates and convert them to racemic product mixtures (Nakamura et al., 1994). The second group of enzymes, designated Ib and IIb, also accept (R)- and (S)-enantiomers, but convert them to (R)-rich products (Nakamura et al., 1992). Comparisons of protein sequences and immunological properties have shown that halohydrin hydrogen-halide-lyase (HHHL) A (enzyme Ia) is similar, but not identical to HHHL B (enzyme Ib) (Nakamura et al., 1994). Epoxide hydrolase A (enzyme IIa) and epoxide hydrolase B (enzyme IIb) have also been shown to have different structural properties (Nakamura et al., 1992).
Although Arthrobacter sp. strain AD2 can dechlorinate DCP and 3-Chloro-1,2-propanediol, it does not possess epoxide hydrolase activity and so cannot use either compound as a sole carbon source. Partial sequence comparisons have shown that the HHHL of strain AD2 is very similar to the Corynebacterium HHHL A (Nagasawa et al., 1992, Appl. Microbiol. Biotechnol. 36:478-482).
Another species, Agrobacterium radiobacter strain AD1, can use DCP or epichlorohydrin as a sole carbon source. The pathway of degradation is non-enantioselective and similar to that of the Corynebacterium strain. The AD1 epoxide hydrolase has been shown to be very similar to the Corynebacterium epoxide hydrolase A. The HHHL however, is both sequentially and immunologically different from HHHL A and HHHL B (Rink et al., 1997).
Organisms known to start this pathway: Arthrobacter sp. AD2; Corynebacterium sp. N-1074.

Reactions in order from the starting compound:
1. halohydrin epoxidase A (EC 4.5.1.-): 1,3-Dichloro-2-propanol (OC(CCl)CCl) => (RS)-3-Chloro-1,2-epoxypropane (ClCC1CO1) + HCl; rule bt0066: 1-Halo, 2-hydroxyaliphatic to 1,2-Epoxyaliphatic; reference: Nakamura T, Nagasawa T, Yu F, Watanabe I, Yamada H. Appl Environ Microbiol (1994) 60(4): 1297-301.
2. halohydrin epoxidase B (EC 4.5.1.-): 1,3-Dichloro-2-propanol (OC(CCl)CCl) => (R)-3-Chloro-1,2-epoxypropane (ClC[C@H]1CO1) + HCl; rule bt0066: 1-Halo, 2-hydroxyaliphatic to 1,2-Epoxyaliphatic; reference: Nakamura T, Nagasawa T, Yu F, Watanabe I, Yamada H. Appl Environ Microbiol (1994) 60(4): 1297-301.
3. epoxide hydrolase A (EC 3.3.2.-): (RS)-3-Chloro-1,2-epoxypropane (ClCC1CO1) + H2O => (RS)-3-Chloro-1,2-propanediol (OCC(O)CCl); rule bt0050: Epoxide to Glycol; reference: Nakamura T, Nagasawa T, Yu F, Watanabe I, Yamada H. J Bacteriol (1992) 174(23): 7613-9.
4. epoxide hydrolase B (EC 3.3.2.-): (R)-3-Chloro-1,2-epoxypropane (ClC[C@H]1CO1) + H2O => (R)-3-Chloro-1,2-propanediol (OC[C@@H](O)CCl); rule bt0050: Epoxide to Glycol; reference: Nakamura T, Nagasawa T, Yu F, Watanabe I, Yamada H. J Bacteriol (1992) 174(23): 7613-9.
5. halohydrin epoxidase A (EC 4.5.1.-): (RS)-3-Chloro-1,2-propanediol (OCC(O)CCl) => (RS)-3-Hydroxy-1,2-epoxypropane (OCC1CO1) + HCl; rule bt0066: 1-Halo, 2-hydroxyaliphatic to 1,2-Epoxyaliphatic; reference: Nakamura T, Nagasawa T, Yu F, Watanabe I, Yamada H. Appl Environ Microbiol (1994) 60(4): 1297-301.
6. halohydrin epoxidase B (EC 4.5.1.-): (R)-3-Chloro-1,2-propanediol (OC[C@@H](O)CCl) => (R)-3-Hydroxy-1,2-epoxypropane (OC[C@@H]1CO1) + HCl; rule bt0066: 1-Halo, 2-hydroxyaliphatic to 1,2-Epoxyaliphatic; reference: Nakamura T, Nagasawa T, Yu F, Watanabe I, Yamada H. Appl Environ Microbiol (1994) 60(4): 1297-301.
7. epoxide hydrolase A (EC 3.3.2.-): (RS)-3-Hydroxy-1,2-epoxypropane (OCC1CO1) + H2O => Glycerol (OCC(O)CO); rule bt0050: Epoxide to Glycol; reference: Nakamura T, Nagasawa T, Yu F, Watanabe I, Yamada H. J Bacteriol (1992) 174(23): 7613-9.
8. epoxide hydrolase B (EC 3.3.2.-): (R)-3-Hydroxy-1,2-epoxypropane (OC[C@@H]1CO1) + H2O => Glycerol (OCC(O)CO); rule bt0050: Epoxide to Glycol; reference: Nakamura T, Nagasawa T, Yu F, Watanabe I, Yamada H. J Bacteriol (1992) 174(23): 7613-9.
Shares reactions with the pathways: 1,2,3-Tribromopropane.

Text map:
         1,3-Dichloro-2-propanol       1,3-Dichloro-2-propanol
      Arthrobacter sp. strain AD2   Corynebacterium sp. strain N-1074
  Corynebacterium sp. strain N-1074               |
                     |                            |
                     |                            |
                     | halohydrin hydrogen-       | halohydrin hydrogen-
                     | halide-lyase A             | halide-lyase B
                     |                            |
                     v                            v
     (RS)-3-Chloro-1,2-epoxypropane   (R)-3-Chloro-1,2-epoxypropane
             (Epichlorohydrin)                    |
                     |                            |
                     |                            |
                     | epoxide hydrolase A        | epoxide hydrolase B
                     |                            |
                     |                            |
                     v                            v
      (RS)-3-Chloro-1,2-propanediol   (R)-3-Chloro-1,2-propanediol
                     |                            |
                     |                            |
                     | halohydrin hydrogen-       | halohydrin hydrogen-
                     | halide-lyase A             | halide-lyase B
                     |                            |
                     |                            |
                     v                            v
     (RS)-3-Hydroxy-1,2-epoxypropane  (R)-3-Hydroxy-1,2-epoxypropane
                     \                            /
                      \                          /
                       \                        /
                        \                      /
                         \ epoxide            / epoxide
                          \ hydrolase A      / hydrolase B
                           \                /
                            \              /
                             \            /
                              \          /
                               \        /
                                v      v
                                Glycerol
                                   |
                                   |
                                   |
                                   |
                                   |
                                   v
                             Intermediary
                              Metabolism
                                 KEGG